L-lactate dehydrogenase (cytochrome)
Rhea reaction RHEA:19909

Enzyme classification: EC 1.1.2.3, L-lactate dehydrogenase (cytochrome)
Equation: (S)-lactate + 2 Fe(III)-[cytochrome c] = 2 Fe(II)-[cytochrome c] + pyruvate + 2 H(+)
Left side:
- (S)-lactate: CHEBI:16651; formula C3H5O3, charge -1; SMILES C[C@H](O)C(=O)[O-]
- 2 x Fe(III)-[cytochrome c]: GENERIC:14399; reactive part Fe(3+) (CHEBI:29034)
Right side:
- 2 x Fe(II)-[cytochrome c]: GENERIC:10350; reactive part Fe(2+) (CHEBI:29033)
- 2 x H(+) [hydron]: CHEBI:15378; formula H, charge 1; SMILES [H+]
- pyruvate: CHEBI:15361; formula C3H3O3, charge -1; SMILES CC(=O)C(=O)[O-]
Reaction SMILES (left to right): C[C@H](O)C(=O)[O-].[Fe+3].[Fe+3]>>[Fe+2].[Fe+2].CC(=O)C(=O)[O-].[H+].[H+]
Status: approved, chemically balanced.
Gene Ontology function: GO:0004460 L-lactate dehydrogenase (cytochrome) activity
Cross-references: MetaCyc L-LACTATE-DEHYDROGENASE-CYTOCHROME-RXN; KEGG R00196

Enzymes curated in Swiss-Prot (3 proteins, 3 organisms):
- Saccharomyces cerevisiae (strain ATCC 204508 / S288c) (Baker's yeast): CYB2, L-lactate dehydrogenase (cytochrome) (P00175; physiological direction left-to-right; experimental; PMID:11914072, PMID:3004948, PMID:4593578)
- Talaromyces stipitatus (strain ATCC 10500 / CBS 375.48 / QM 6759 / NRRL 1006) (Penicillium stipitatum): TSTA_043820, L-lactate dehydrogenase (cytochrome) (B8MKR3; physiological direction left-to-right; experimental; PMID:34555022)
- Wickerhamomyces anomalus (Yeast) (Hansenula anomala): CYB2, L-lactate dehydrogenase (cytochrome) (P09437; physiological direction left-to-right; by similarity)

Literature: PMID:11914072, PMID:13793977, PMID:16747991, PMID:13638255
